MSL3: innate immunity interactions
Curated in InnateDB. Organism: Homo sapiens.

- APP interacts with MSL3 (physical association). protein array, PMID 21832049
- MSL3 interacts with CREB1 (physical association; MSL3 dna). chromatin immunoprecipitation array, lymphocyte, chronic myeloid leukemia cell line, PMID 18160048